Organism: Homo sapiens

Steps in order:

Step 1. RUNX1 binds the TJP1 (ZO-1) gene promoter
TJP1 gene + RUNX1:CBFB => RUNX1:CBFB:TJP1 gene
Compartment: nucleoplasm
The RUNX1:CBFB complex binds the promoter of the TJP1 gene, which encodes the tight junction component ZO-1 (Miao et al. 2015).
Where:
  RUNX1:CBFB = complex of RUNX1, CBFB
  RUNX1:CBFB:TJP1 gene = complex of TJP1 gene, RUNX1:CBFB
Evidence (PubMed): 25452107
Follows, from another pathway: CBFB binds RUNX1
Followed by: step 2

Step 2. TJP1 (ZO-1) gene expression is stimulated by RUNX1
TJP1 gene [nucleoplasm] => TJP1 [cell junction]
Positive regulators: RUNX1:CBFB:TJP1 gene [nucleoplasm] (active unit: RUNX1:CBFB)
Binding of the RUNX1:CBFB complex to the promoter of the TJP1 gene stimulates transcription of the tight junction component ZO-1 (Miao et al. 2015).
Evidence (PubMed): 25452107

Step 3. RUNX1 binds the CLDN5 (Claudin-5) gene promoter
RUNX1:CBFB + CLDN5 gene => RUNX1:CBFB:CLDN5 gene
Compartment: nucleoplasm
The RUNX1:CBFB complex binds the promoter of the CLDN5 gene, encoding the component of tight junctions Claudin-5 (Miao et al. 2015).
Where:
  RUNX1:CBFB:CLDN5 gene = complex of RUNX1:CBFB, CLDN5 gene
Evidence (PubMed): 25452107
Follows, from another pathway: CBFB binds RUNX1
Followed by: step 4

Step 4. CLDN5 (Claudin-5) gene expression is stimulated by RUNX1
CLDN5 gene [nucleoplasm] => CLDN5 [cell junction]
Positive regulators: RUNX1:CBFB:CLDN5 gene [nucleoplasm] (active unit: RUNX1:CBFB)
Binding of the RUNX1:CBFB complex to the promoter of the CLDN5 gene stimulates transcription of the tight junction component Claudin-5 (Miao et al. 2015).
Evidence (PubMed): 25452107

Step 5. RUNX1 binds the OCLN gene promoter
RUNX1:CBFB + OCLN gene => RUNX1:CBFB:OCLN gene
Compartment: nucleoplasm
The RUNX1:CBFB complex binds to the promoter of the OCLN gene, encoding Occludin, a component of the tight junction (Miao et al. 2015).
Where:
  RUNX1:CBFB:OCLN gene = complex of RUNX1:CBFB, OCLN gene
Evidence (PubMed): 25452107
Follows, from another pathway: CBFB binds RUNX1
Followed by: step 6

Step 6. OCLN (Occludin) gene expression is stimulated by RUNX1
OCLN gene [nucleoplasm] => OCLN [cell junction]
Positive regulators: RUNX1:CBFB:OCLN gene [nucleoplasm] (active unit: RUNX1:CBFB)
Binding of the RUNX1:CBFB complex to the promoter of the OCLN gene, stimulates transcription of the tight junction component Occludin (Miao et al. 2015).
Evidence (PubMed): 25452107

Members (5): CBFB, CLDN5, OCLN, RUNX1, TJP1

Pathway: RUNX1 regulates expression of components of tight junctions
Reactome R-HSA-8935964; GO: regulation of bicellular tight junction assembly (GO:2000810)

Parent pathway: Transcriptional regulation by RUNX1

The RUNX1 transcription factor, which functions as part of the RUNX1:CBFB complex, was shown to directly transcriptionally regulate expression of several genes that encode components of tight junctions. Namely, RUNX1 binds to promoters of TJP1 (encoding ZO-1), OCLDN (encoding Occludin) and CLDN5 (encoding Claudin-5) and stimulates their transcription. Downregulation of RUNX1 by microRNA miR-18a negatively regulates expression of these three tight junction genes, which may affect the permeability of blood-tumor barrier in glioma (Miao et al. 2015).
Evidence (PubMed): 25452107